Reaction: H(+) (MNXM1) [side 1] + ADP (MNXM40333) [side 1] + 3,6-anhydro-alpha-L-galactopyranose (MNXM738786) [side 1] + phosphate (MNXM9) [side 1] = ATP (MNXM3) [side 1] + 3,6-anhydro-alpha-L-galactopyranose (MNXM738786) [side 2] + H2O (WATER) [side 1]
Mass and charge balanced. Transport between compartments.
Compounds:
- H(+) (MNXM1; mnx:PROTON), H, charge 1, SMILES [H+]
- ADP (MNXM40333; chebi:456216), C10H12N5O10P2, charge -3, SMILES NC1=NC=NC2=C1N=CN2[C@@H]1O[C@H](COP(=O)([O-])OP(=O)([O-])[O-])[C@@H](O)[C@H]1O
- 3,6-anhydro-alpha-L-galactopyranose (MNXM738786; chebi:83433), C6H10O5, charge 0, SMILES O[C@H]1[C@@H]2OC[C@H](O[C@H]1O)[C@H]2O
- phosphate (MNXM9; chebi:43474), HO4P, charge -2, SMILES [H]OP(=O)([O-])[O-]
- ATP (MNXM3; chebi:30616), C10H12N5O13P3, charge -4, SMILES NC1=NC=NC2=C1N=CN2[C@@H]1O[C@H](COP(=O)([O-])OP(=O)([O-])OP(=O)([O-])[O-])[C@@H](O)[C@H]1O
- H2O (WATER; mnx:WATER), H2O, charge 0, SMILES [H]O[H]

The same reaction in each source database:
- ModelSEED: H2O [inside] + ATP [inside] + 3,6-anhydro-alpha-L-galactopyranose [outside] = ADP [inside] + Phosphate [inside] + H+ [inside] + 3,6-anhydro-alpha-L-galactopyranose [inside]

Names: monosaccharide-transporting ATPase; 3.6.3.17-RXN.ce.metaexp.CPD-13430_CPD-13430; ATP phosphohydrolase (monosaccharide-importing)
EC numbers: 3.6.3.17 (Transferred entry: 7.5.2.8)
Source identifiers: ModelSEED rxn18408
MetaNetX MNXR174730
